Organism: Escherichia coli (strain SE11)

Sub-pathway: pyridoxine 5'-phosphate from D-erythrose 4-phosphate
Step 1 of 5: D-erythrose-4-phosphate dehydrogenase, gene epd (ECSE_3191), UniProt B6I761, EC 1.2.1.72
  D-erythrose 4-phosphate + NAD(+) + H2O = 4-phospho-D-erythronate + NADH + 2 H(+) [RHEA:12056]
  Location: Cytoplasm
  Function: Catalyzes the NAD-dependent conversion of D-erythrose 4-phosphate to 4-phosphoerythronate.
  Evidence for the pathway: by sequence model
Step 2 of 5: Erythronate-4-phosphate dehydrogenase, gene pdxB (ECSE_2629), UniProt B6I4U8, EC 1.1.1.290
  4-phospho-D-erythronate + NAD(+) = (R)-3-hydroxy-2-oxo-4-phosphooxybutanoate + NADH + H(+) [RHEA:18829]
  Location: Cytoplasm
  Evidence for the pathway: by sequence model
Step 3 of 5: Phosphoserine aminotransferase, gene serC (ECSE_0966), UniProt B6I8X9, EC 2.6.1.52
  O-phospho-L-serine + 2-oxoglutarate = 3-phosphooxypyruvate + L-glutamate [RHEA:14329]
  4-(phosphooxy)-L-threonine + 2-oxoglutarate = (R)-3-hydroxy-2-oxo-4-phosphooxybutanoate + L-glutamate [RHEA:16573]
  Cofactors: pyridoxal 5'-phosphate
  Location: Cytoplasm
  Evidence for the pathway: by sequence model
Step 4 of 5: 4-hydroxythreonine-4-phosphate dehydrogenase, gene pdxA (ECSE_0053), UniProt B6HZ33, EC 1.1.1.262
  4-(phosphooxy)-L-threonine + NAD(+) = 3-amino-2-oxopropyl phosphate + CO2 + NADH [RHEA:32275]
  Cofactors: Zn(2+), Mg(2+), Co(2+)
  Location: Cytoplasm
  Function: Catalyzes the NAD(P)-dependent oxidation of 4-(phosphooxy)-L-threonine (HTP) into 2-amino-3-oxo-4-(phosphooxy)butyric acid which spontaneously decarboxylates to form 3-amino-2-oxopropyl phosphate (AHAP).
  Evidence for the pathway: by sequence model

Pathway: pyridoxine 5'-phosphate biosynthesis (cofactor biosynthesis) in Escherichia coli (strain SE11).
